ammonia assimilation cycle III in Acinetobacter baylyi ADP1
Subsystem of OptFlux repository model iAbaylyiV4, a genome-scale metabolic model of Acinetobacter baylyi ADP1. It holds 2 reactions and 7 genes.
The model file names no subsystems; reactions are grouped by the subsystem or pathway that their identifiers have in BiGG, VMH, KEGG or MetaCyc, so a group may be only a fragment of its pathway.

1. glutamate--ammonia ligase (GLUTAMINESYN-RXN)
   nh4+ + l-glutamate + atp => phosphate + l-glutamine + adp  (cytosol)
   Genes: glnA [ACIAD2458] or glnT [ACIAD2528]

2. glutamate synthase (nadph) (GLUTAMATESYN-RXN)
   2-oxoglutarate + l-glutamine + nadph => 2 l-glutamate + nadp  (cytosol)
   Genes: gltB [ACIAD3350] and ACIAD_RS15150 [ACIAD3349] or ACIAD_RS11470 [ACIAD2525] and ACIAD_RS11475 [ACIAD2526] and ACIAD_RS11480 [ACIAD2527]